# PipA/GogA/GtgA family effector protease
KEGG ortholog K23941
Symbol: pipA, gogA, gtgA

Pathways:
* Salmonella infection (map05132)

Networks:
* Salmonella (nt06181)
* TNF signaling (nt06516)
* Salmonella PipA/GogA/GtgA to TNF-NFKB signaling pathway (N01122)

Functional classification:
* KEGG Orthology (KO) > Brite Hierarchies > Protein families: metabolism > Peptidases and inhibitors
* Peptidases and inhibitors > Metallo peptidases > Family M85

References:
* Sun H et al. A Family of Salmonella Type III Secretion Effector Proteins Selectively Targets the NF-kappaB Signaling Pathway to Preserve Host Homeostasis. PLoS Pathog 12:e1005484 (2016) doi:10.1371/journal.ppat.1005484
